Unique role of DLL3 in the notch signaling pathway
Advances in DLL3-targeted therapies for small cell lung cancer: challenges, opportunities, and future directions. Jianhua Ding, et al. Front Oncol. 2024;14(NA). PMC11655346, F1

The unique role of DLL3 in the notch signaling pathway. The Notch receptor undergoes initial cleavage (S1) within the Golgi apparatus and is then transported to the cell membrane, where it interacts with DSL ligands on adjacent cells. Ligand binding triggers endocytosis and subsequent cleavages (S2 and S3), releasing the Notch intracellular domain (NICD), which translocates to the nucleus. In the nucleus, NICD forms a complex with RBPJ and MAML, regulating downstream target genes. This process inhibits ASCL1, which upregulates Notch ligand expression, including DLL3. DLL3 is primarily localized intracellularly within the Golgi apparatus. Through binding with other DSL ligands, DLL3 might inhibit Notch signaling

Candidate Homo sapiens genes, from OCR of the figure and alias matching: ASCL1, RBPJ, ADAM10, DLL3
